# hsa-miR-584-3p

Organism: Homo sapiens
Source: miRTarBase
Content: experimentally tested microRNA to target interactions; genes are those of the organism named

Repressed targets with strong evidence (2):
- GLI1 (GLI family zinc finger 1): Luciferase reporter assay, Western blotting, qRT-PCR (site UUUCCUGAUAAUAAAGGAACUGC); PMID 32104266
- ROCK1 (Rho associated coiled-coil containing protein kinase 1): ChIP-seq, Luciferase reporter assay, qRT-PCR, Western blot; PMID 26715733

Weak evidence from HITS-CLIP, PMID 19536157 (8):
CCBE1, CHCHD3, CRAMP1, LRRC3C, MCM8, METAP2, PLCE1, PRKRIP1

Weak evidence from HITS-CLIP, PMID 23313552 (4):
- GSN (gelsolin)
- PIM1 (Pim-1 proto-oncogene, serine/threonine kinase)
- SPTBN2 (spectrin beta, non-erythrocytic 2)
- ZNF460 (zinc finger protein 460)

Weak evidence from HITS-CLIP, PMID 23824327 (8):
- CAV1 (caveolin 1)
- CBX2 (chromobox 2)
- NPTXR (neuronal pentraxin receptor)
- PCNX2 (pecanex 2)
- SHISA9 (shisa family member 9)
- SMG7 (SMG7 nonsense mediated mRNA decay factor)
- SYT2 (synaptotagmin 2)
- THSD7A (thrombospondin type 1 domain containing 7A)

Weak evidence from PAR-CLIP, PMID 20371350 (4):
SKI GPR20 RANBP1 SMCR8

Weak evidence from PAR-CLIP, PMID 21572407 (3):
MSMO1, PIP4P1, SETD5

Weak evidence from PAR-CLIP, PMID 22012620 (8):
ATF3 ETS1 KCTD10 OTULINL PLGRKT TRIM4 ZNF451 ZNF582

Weak evidence from PAR-CLIP, PMID 22100165 (1):
DEK

Weak evidence from PAR-CLIP, PMID 23446348 (3):
HNRNPU, ADRM1, NUP42

Weak evidence from PAR-CLIP, PMID 23592263 (7):
- MKNK2 (MAPK interacting serine/threonine kinase 2)
- TRIB3 (tribbles pseudokinase 3)
- ZNFX1 (zinc finger NFX1-type containing 1)
- CDC25A (cell division cycle 25A)
- SYNGR2 (synaptogyrin 2)
- NOVA2 (NOVA alternative splicing regulator 2)
- TMEM59 (transmembrane protein 59)

Weak evidence from PAR-CLIP, PMID 23708386 (1):
SLC37A2

Weak evidence from PAR-CLIP, PMID 24398324 (1):
- G3BP2 (G3BP stress granule assembly factor 2)

Weak evidence from PAR-CLIP, PMID 26701625 (5):
POTEM, NEMP2, POTEG, PRSS8, FZR1

Weak evidence from PAR-CLIP, PMID 27292025 (2):
DTWD1, DGAT2L6
